MNXR184291: reaction in the MetaNetX namespace

Reaction: beta-D-mannose + N(4)-(alpha-D-Man-(1->2)-alpha-D-Man-(1->3)-[alpha-D-Man-(1->2)-alpha-D-Man-(1->3)-[alpha-D-Man-(1->6)]-alpha-D-Man-(1->6)]-beta-D-Man-(1->4)-beta-D-GlcNAc-(1->4)-beta-D-GlcNAc)-L-Asn residue = Man8(GlcNAc)2-[protein] (isomer 8A1,2,3B1,2) + H2O
Mass and charge balanced.

The same reaction in each source database:
- MetaCyc RXN-18919: Man8(GlcNAc)2-[protein] (isomer 8A1,2,3B1,2) + H2O => Man7GlcNAc2-[protein] (isomer 7A1,2,3B2) + beta-D-mannopyranose
- ModelSEED rxn41872: H2O + Man8-GlcNAc2-protein-A123B12 = beta-D-Mannose + Man7GlcNAc2-protein-A123B2
